Polystyrenes (part 2 of 3)
Homo sapiens, Comparative Toxicogenomics Database, MeSH D011137

- [homosalate co-treated with Polystyrenes] results in decreased expression of N4BP3 mRNA (PMID 38381479)
- [Polystyrenes results in increased abundance of Microplastics] which results in decreased expression of NCAPG mRNA (PMID 38100851)
- [Polystyrenes results in increased abundance of Microplastics] which results in decreased expression of NCAPH mRNA (PMID 38100851)
- 3-methyladenine inhibits the reaction [[Polystyrenes results in increased abundance of Microplastics] which results in increased expression of NCOA4 protein] (PMID 39532264)
- [Polystyrenes results in increased abundance of Microplastics] which results in increased expression of NCOA4 protein (PMID 39532264)
- [Polystyrenes results in increased abundance of Microplastics] which results in decreased expression of NEIL3 mRNA (PMID 38100851)
- [Polystyrenes results in increased abundance of Particulate Matter] which results in increased expression of NFKB1 mRNA (PMID 31756791)
- [Microplastics results in increased abundance of Polystyrenes] which results in increased expression of NLRP3 mRNA (PMID 39087870)
- [Microplastics results in increased abundance of Polystyrenes] which results in increased expression of NLRP3 protein (PMID 39087870)
- [homosalate co-treated with Polystyrenes] results in increased expression of NRIP1 mRNA (PMID 38381479)
- 3-(2,4-dichloro-5-methoxyphenyl)-2-sulfanyl-4(3H)-quinazolinone inhibits the reaction [Polystyrenes analog results in decreased expression of OPA1 protein] (PMID 37084995)
- Acetylcysteine inhibits the reaction [Polystyrenes analog results in decreased expression of OPA1 protein] (PMID 37084995)
- [Polystyrenes results in increased abundance of Microplastics] which affects the expression of P2RX1 mRNA (PMID 38100851)
- [Polystyrenes results in increased abundance of Microplastics] which results in decreased expression of PKLR mRNA (PMID 38100851)
- [Polystyrenes results in increased abundance of Microplastics] which results in decreased expression of POLA2 mRNA (PMID 38100851)
- [Polystyrenes results in increased abundance of Microplastics] promotes the reaction [sodium arsenite results in increased expression of POMT2 mRNA] (PMID 38100851)
- 3-(2,4-dichloro-5-methoxyphenyl)-2-sulfanyl-4(3H)-quinazolinone inhibits the reaction [Polystyrenes analog results in decreased expression of PPARGC1A protein] (PMID 37084995)
- Acetylcysteine inhibits the reaction [Polystyrenes analog results in decreased expression of PPARGC1A protein] (PMID 37084995)
- Polystyrenes promotes the reaction [homosalate results in increased expression of PSEN2 mRNA] (PMID 38381479)
- ferrostatin-1 inhibits the reaction [[Polystyrenes results in increased abundance of Microplastics] which results in increased expression of PTGS2 mRNA] (PMID 39532264)
- ferrostatin-1 inhibits the reaction [[Polystyrenes results in increased abundance of Microplastics] which results in increased expression of PTGS2 protein] (PMID 39532264)
- [Polystyrenes results in increased abundance of Microplastics] which results in increased expression of PTGS2 mRNA (PMID 39532264)
- [Polystyrenes results in increased abundance of Microplastics] which results in increased expression of PTGS2 protein (PMID 39532264)
- [homosalate co-treated with Polystyrenes] results in increased expression of RASGRP1 mRNA (PMID 38381479)
- [methyl-beta-cyclodextrin results in decreased abundance of Cholesterol] inhibits the reaction [Polystyrenes inhibits the reaction [TNF protein affects the localization of RELA protein]] (PMID 23274767)
- Polystyrenes inhibits the reaction [TNF protein affects the localization of RELA protein] (PMID 23274767)
- Fulvestrant inhibits the reaction [[Polystyrenes co-treated with homosalate] results in increased expression of SGK1 protein] (PMID 38381479)
- Fulvestrant inhibits the reaction [Polystyrenes results in increased expression of SGK1 protein] (PMID 38381479)
- [Polystyrenes co-treated with homosalate] results in increased expression of SGK1 protein (PMID 38381479)
- Polystyrenes results in increased expression of [homosalate results in increased expression of SGK1 mRNA] (PMID 38381479)
- [Polystyrenes results in increased abundance of Microplastics] which affects the expression of SLC17A1 mRNA (PMID 38100851)
- Acetylcysteine inhibits the reaction [Polystyrenes analog results in increased expression of SOD1 protein] (PMID 37084995)
- [Microplastics results in increased abundance of Polystyrenes] which results in increased expression of SOD1 mRNA (PMID 38799687)
- [Polystyrenes results in increased abundance of Microplastics] which results in increased expression of SOD1 mRNA (PMID 39243830)
- [Microplastics results in increased abundance of Polystyrenes] which results in increased expression of SOD2 mRNA (PMID 38799687)
- Polystyrenes results in increased expression of [homosalate results in increased expression of STC1 mRNA] (PMID 38381479)
- [Polystyrenes results in increased abundance of Microplastics] which results in decreased expression of TBX4 mRNA (PMID 38100851)
- ferrostatin-1 inhibits the reaction [[Polystyrenes results in increased abundance of Microplastics] which results in increased expression of TGFB1 mRNA] (PMID 39532264)
- [Microplastics results in increased abundance of Polystyrenes analog] which results in increased expression of TGFB1 protein (PMID 39053876)
- [Microplastics results in increased abundance of Polystyrenes] which results in increased expression of TGFB1 protein (PMID 39053876)
- [Polystyrenes results in increased abundance of Microplastics] which results in increased expression of TGFB1 mRNA (PMID 39532264)
- [Polystyrenes results in increased abundance of Microplastics] which results in increased expression of TGFB1 protein (PMID 39532264)
- TLR4 protein affects the reaction [[Polystyrenes results in increased abundance of Microplastics] which results in increased secretion of TNF protein] (PMID 39971085)
- Polystyrenes promotes the reaction [homosalate results in increased expression of TMTC1 mRNA] (PMID 38381479)
- ferrostatin-1 inhibits the reaction [[Polystyrenes results in increased abundance of Microplastics] which results in increased expression of TNF mRNA] (PMID 39532264)
- [Microplastics results in increased abundance of Polystyrenes analog] which results in increased expression of TNF protein (PMID 39053876)
- [Microplastics results in increased abundance of Polystyrenes] which results in increased expression of TNF protein (PMID 39053876)
- [Polystyrenes results in increased abundance of Microplastics] which results in increased expression of TNF mRNA (PMID 39532264)
- [Polystyrenes results in increased abundance of Microplastics] which results in increased expression of TNF protein (PMID 39532264)
- [Polystyrenes results in increased abundance of Microplastics] which results in increased secretion of TNF protein (PMID 39971085)
- [Polystyrenes results in increased abundance of Particulate Matter] which results in increased expression of TNF mRNA (PMID 31756791)
- [Polystyrenes results in increased abundance of Particulate Matter] which results in increased expression of TNFRSF10B protein (PMID 31756791)
- Polystyrenes promotes the reaction [homosalate results in increased expression of TPR mRNA] (PMID 38381479)
- [homosalate co-treated with Polystyrenes] results in decreased expression of VASN mRNA (PMID 38381479)
- ICG 001 inhibits the reaction [[Microplastics results in increased abundance of Polystyrenes analog] which results in increased expression of VIM protein] (PMID 39053876)
- ICG 001 inhibits the reaction [[Microplastics results in increased abundance of Polystyrenes] which results in increased expression of VIM protein] (PMID 39053876)
- [Microplastics results in increased abundance of Polystyrenes analog] which results in increased expression of VIM protein (PMID 39053876)
- [Microplastics results in increased abundance of Polystyrenes] which results in increased expression of VIM protein (PMID 39053876)
- [Microplastics results in increased abundance of Polystyrenes] which results in decreased expression of WNT1 mRNA (PMID 39053876)
- [Microplastics results in increased abundance of Polystyrenes analog] which results in decreased expression of WNT10A mRNA (PMID 39053876)
- [Microplastics results in increased abundance of Polystyrenes] which results in decreased expression of WNT10A mRNA (PMID 39053876)
- [Microplastics results in increased abundance of Polystyrenes] which results in decreased expression of WNT10B mRNA (PMID 39053876)
- [Microplastics results in increased abundance of Polystyrenes] which results in decreased expression of WNT11 mRNA (PMID 39053876)
- [Microplastics results in increased abundance of Polystyrenes analog] which results in increased expression of WNT2 mRNA (PMID 39053876)
- [Microplastics results in increased abundance of Polystyrenes] which results in decreased expression of WNT2B mRNA (PMID 39053876)
- [Microplastics results in increased abundance of Polystyrenes analog] which results in increased expression of WNT3A mRNA (PMID 39053876)
- [Microplastics results in increased abundance of Polystyrenes analog] which results in increased expression of WNT4 mRNA (PMID 39053876)
- [Microplastics results in increased abundance of Polystyrenes analog] which results in increased expression of WNT4 protein (PMID 39053876)
- [Microplastics results in increased abundance of Polystyrenes] which results in increased expression of WNT4 mRNA (PMID 39053876)
- [Microplastics results in increased abundance of Polystyrenes] which results in increased expression of WNT4 protein (PMID 39053876)
- [Microplastics results in increased abundance of Polystyrenes analog] which affects the expression of WNT5A mRNA (PMID 39053876)
- [Microplastics results in increased abundance of Polystyrenes analog] which results in decreased expression of WNT5A mRNA (PMID 39053876)
- [Microplastics results in increased abundance of Polystyrenes] which results in increased expression of WNT5A mRNA (PMID 39053876)
- [Microplastics results in increased abundance of Polystyrenes analog] which results in decreased expression of WNT5B mRNA (PMID 39053876)
- [Microplastics results in increased abundance of Polystyrenes] which results in decreased expression of WNT5B mRNA (PMID 39053876)
- [Microplastics results in increased abundance of Polystyrenes analog] which results in increased expression of WNT6 mRNA (PMID 39053876)
- [Microplastics results in increased abundance of Polystyrenes analog] which results in increased expression of WNT7A mRNA (PMID 39053876)
- [Microplastics results in increased abundance of Polystyrenes analog] which results in decreased expression of WNT7B mRNA (PMID 39053876)
- [Microplastics results in increased abundance of Polystyrenes] which results in decreased expression of WNT8A mRNA (PMID 39053876)
- [Microplastics results in increased abundance of Polystyrenes analog] which results in increased expression of WNT8B mRNA (PMID 39053876)
- [Microplastics results in increased abundance of Polystyrenes analog] which results in decreased expression of WNT9A mRNA (PMID 39053876)
- [Microplastics results in increased abundance of Polystyrenes] which results in increased expression of WNT9B mRNA (PMID 39053876)
- [Polystyrenes results in increased abundance of Microplastics] promotes the reaction [sodium arsenite results in increased expression of XIAP mRNA] (PMID 38100851)
- [homosalate co-treated with Polystyrenes] results in increased expression of YY2 mRNA (PMID 38381479)
- [homosalate co-treated with Polystyrenes] results in increased expression of ZDHHC20 mRNA (PMID 38381479)

Effects on cell and tissue processes:
- [Polystyrenes results in increased abundance of Microplastics] which results in decreased ABC-type transporter activity, in Liver, Epithelial Cells, Cell Line, Transformed (PMID 38065500)
- [Microplastics results in increased abundance of Polystyrenes] which results in increased apoptotic process, in A549 Cells (PMID 38799687)
- [Microplastics results in increased abundance of Polystyrenes] which results in increased apoptotic process, in Human Umbilical Vein Endothelial Cells (PMID 39087870)
- NLRP3 protein affects the reaction [[Microplastics results in increased abundance of Polystyrenes] which results in increased apoptotic process], in Human Umbilical Vein Endothelial Cells (PMID 39087870)
- [Polystyrenes results in increased abundance of Particulate Matter] which results in increased apoptotic process, in A549 Cells (PMID 31756791)
- [[Microplastics results in increased abundance of Polystyrenes] which results in increased cellular senescence] which results in increased autophagosome, in A549 Cells (PMID 38799687)
- Polystyrenes analog results in decreased cell chemotaxis, in Trophoblasts, Cell Line, Transformed, Spheroids, Cellular (PMID 39580066)
- Polystyrenes analog results in increased cell death, in Trophoblasts, Cell Line, Transformed (PMID 39580066)
- 3-(2,4-dichloro-5-methoxyphenyl)-2-sulfanyl-4(3H)-quinazolinone inhibits the reaction [Polystyrenes analog results in decreased cell redox homeostasis], in Hep G2 Cells (PMID 37084995)
- Polystyrenes analog results in decreased cell redox homeostasis, in Hep G2 Cells (PMID 37084995)
- 3-methyladenine inhibits the reaction [[Polystyrenes results in increased abundance of Microplastics] which results in decreased cellular iron ion homeostasis], in Kidney, Cell Line (PMID 39532264)
- [Polystyrenes results in increased abundance of Microplastics] which results in decreased cellular iron ion homeostasis, in Kidney, Cell Line (PMID 39532264)
- [Microplastics results in increased abundance of Polystyrenes analog] which results in decreased cellular metabolic process, in Kidney Tubules, Proximal, Cell Line, Transformed (PMID 39053876)
- [Microplastics results in increased abundance of Polystyrenes] which results in decreased cellular metabolic process, in A549 Cells (PMID 38799687)
- [Microplastics results in increased abundance of Polystyrenes] which results in decreased cellular metabolic process, in Kidney Tubules, Proximal, Cell Line, Transformed (PMID 39053876)
- [Microplastics results in increased abundance of Polystyrenes] which results in decreased cellular metabolic process, in Human Umbilical Vein Endothelial Cells (PMID 39087870)
- [Polystyrenes results in increased abundance of Microplastics] which results in increased cellular metabolic process, in Adrenal Glands, Cell Line, Tumor (PMID 39243830)
- [Polystyrenes results in increased abundance of Particulate Matter] which affects cellular metabolic process, in A549 Cells (PMID 31756791)
- [Microplastics results in increased abundance of Polystyrenes] which results in increased detection of oxidative stress, in A549 Cells (PMID 38799687)
- [Microplastics results in increased abundance of Polystyrenes] which results in increased detection of oxidative stress, in Human Umbilical Vein Endothelial Cells (PMID 39087870)
- [[Microplastics results in increased abundance of Polystyrenes] which results in increased detection of oxidative stress] which results in decreased superoxide dismutase activity, in Human Umbilical Vein Endothelial Cells (PMID 39087870)
- [[Microplastics results in increased abundance of Polystyrenes] which results in increased detection of oxidative stress] which results in increased abundance of Hydrogen Peroxide, in A549 Cells, Intracellular Space (PMID 38799687)
- [[Microplastics results in increased abundance of Polystyrenes] which results in increased detection of oxidative stress] which results in increased abundance of Malondialdehyde, in Human Umbilical Vein Endothelial Cells (PMID 39087870)
- [[Microplastics results in increased abundance of Polystyrenes] which results in increased detection of oxidative stress] which results in increased abundance of Reactive Oxygen Species, in Human Umbilical Vein Endothelial Cells (PMID 39087870)
- Polystyrenes analog results in increased DNA catabolic process, endonucleolytic, in Trophoblasts, Cell Line, Transformed (PMID 39580066)
- [Polystyrenes results in increased abundance of Microplastics] which affects metabolic process, in Liver, Epithelial Cells, Cell Line, Transformed (PMID 38065500)
- [[Polystyrenes results in increased abundance of Microplastics] which affects metabolic process] which affects the abundance of zinniol, in Liver, Epithelial Cells, Cell Line, Transformed (PMID 38065500)
- [[Polystyrenes results in increased abundance of Microplastics] which affects metabolic process] which results in decreased abundance of 1-methylhistidine, in Liver, Epithelial Cells, Cell Line, Transformed (PMID 38065500)
- [[Polystyrenes results in increased abundance of Microplastics] which affects metabolic process] which results in decreased abundance of 1-oleoyl lysophosphatidylcholine, in Liver, Epithelial Cells, Cell Line, Transformed (PMID 38065500)
- [[Polystyrenes results in increased abundance of Microplastics] which affects metabolic process] which results in decreased abundance of 1-stearoyl-2-oleoyl-sn-glycero-3-phosphocholine, in Liver, Epithelial Cells, Cell Line, Transformed (PMID 38065500)
- [[Polystyrenes results in increased abundance of Microplastics] which affects metabolic process] which results in decreased abundance of 2-hydroxyestradiol, in Liver, Epithelial Cells, Cell Line, Transformed (PMID 38065500)
- [[Polystyrenes results in increased abundance of Microplastics] which affects metabolic process] which results in decreased abundance of 4-hydroxyphenylglycine, in Liver, Epithelial Cells, Cell Line, Transformed (PMID 38065500)
- [[Polystyrenes results in increased abundance of Microplastics] which affects metabolic process] which results in decreased abundance of 4-toluenesulfonic acid, in Liver, Epithelial Cells, Cell Line, Transformed (PMID 38065500)
- [[Polystyrenes results in increased abundance of Microplastics] which affects metabolic process] which results in decreased abundance of 7,12-dihydroxy-3-oxocholanic acid, in Liver, Epithelial Cells, Cell Line, Transformed (PMID 38065500)
- [[Polystyrenes results in increased abundance of Microplastics] which affects metabolic process] which results in decreased abundance of Acetylcarnitine, in Liver, Epithelial Cells, Cell Line, Transformed (PMID 38065500)
- [[Polystyrenes results in increased abundance of Microplastics] which affects metabolic process] which results in decreased abundance of Acetylcholine, in Liver, Epithelial Cells, Cell Line, Transformed (PMID 38065500)
- [[Polystyrenes results in increased abundance of Microplastics] which affects metabolic process] which results in decreased abundance of Acetylglucosamine, in Liver, Epithelial Cells, Cell Line, Transformed (PMID 38065500)
- [[Polystyrenes results in increased abundance of Microplastics] which affects metabolic process] which results in decreased abundance of Adenosine, in Liver, Epithelial Cells, Cell Line, Transformed (PMID 38065500)
- [[Polystyrenes results in increased abundance of Microplastics] which affects metabolic process] which results in decreased abundance of Betaine, in Liver, Epithelial Cells, Cell Line, Transformed (PMID 38065500)
- [[Polystyrenes results in increased abundance of Microplastics] which affects metabolic process] which results in decreased abundance of Choline, in Liver, Epithelial Cells, Cell Line, Transformed (PMID 38065500)
- [[Polystyrenes results in increased abundance of Microplastics] which affects metabolic process] which results in decreased abundance of Cyclic ADP-Ribose, in Liver, Epithelial Cells, Cell Line, Transformed (PMID 38065500)
- [[Polystyrenes results in increased abundance of Microplastics] which affects metabolic process] which results in decreased abundance of Diacetyl, in Liver, Epithelial Cells, Cell Line, Transformed (PMID 38065500)
- [[Polystyrenes results in increased abundance of Microplastics] which affects metabolic process] which results in decreased abundance of Dibucaine, in Liver, Epithelial Cells, Cell Line, Transformed (PMID 38065500)
- [[Polystyrenes results in increased abundance of Microplastics] which affects metabolic process] which results in decreased abundance of Dimethyl Sulfoxide, in Liver, Epithelial Cells, Cell Line, Transformed (PMID 38065500)
- [[Polystyrenes results in increased abundance of Microplastics] which affects metabolic process] which results in decreased abundance of gamma-butyrobetaine, in Liver, Epithelial Cells, Cell Line, Transformed (PMID 38065500)
- [[Polystyrenes results in increased abundance of Microplastics] which affects metabolic process] which results in decreased abundance of Glucosamine, in Liver, Epithelial Cells, Cell Line, Transformed (PMID 38065500)
- [[Polystyrenes results in increased abundance of Microplastics] which affects metabolic process] which results in decreased abundance of Glutamic Acid, in Liver, Epithelial Cells, Cell Line, Transformed (PMID 38065500)
- [[Polystyrenes results in increased abundance of Microplastics] which affects metabolic process] which results in decreased abundance of glycerophosphoethanolamine, in Liver, Epithelial Cells, Cell Line, Transformed (PMID 38065500)
- [[Polystyrenes results in increased abundance of Microplastics] which affects metabolic process] which results in decreased abundance of histidylphenylalanine, in Liver, Epithelial Cells, Cell Line, Transformed (PMID 38065500)
- [[Polystyrenes results in increased abundance of Microplastics] which affects metabolic process] which results in decreased abundance of Homoserine, in Liver, Epithelial Cells, Cell Line, Transformed (PMID 38065500)
